Curated chemical-gene interactions, Comparative Toxicogenomics Database
Organism: organism not stated

Effects on cell and tissue processes:
- [[the compound binds to Hydrazines] which binds to Nitric Oxide] which results in increased detoxification of nitrogen compound (PMID 19912066)
- [[the compound binds to Hydrazines] which binds to Superoxides] which results in increased removal of superoxide radicals (PMID 19912066)

Compound: oxovanadium IV (MeSH C075743)
